Organism: Mus musculus
Source: MouseCyc (gene list; steps from MetaCyc)

Reactions in order:
1. H+ + H2O + 2'-deoxycytidine => 2'-deoxyuridine + ammonium (EC 3.5.4.5)
2. 2'-deoxyuridine + phosphate => 2-deoxy-α-D-ribose 1-phosphate + uracil (EC 2.4.2.3, 2.4.2.2)
3. 2-deoxy-α-D-ribose 1-phosphate + thymine <=> phosphate + thymidine (EC 2.4.2.2, 2.4.2.4)
4. thymidine + ATP => H+ + dTMP + ADP (EC 2.7.1.145, 2.7.1.21)
5. 2'-deoxyuridine + ATP => H+ + dUMP + ADP (EC 2.7.1.145, 2.7.1.21)
   follows step 1

Genes (6): Cda, Aicda, Apobec1, Tymp, Tk2, Tk1

The pathway described above is: salvage pathways of pyrimidine deoxyribonucleotides

Identifier: PWY0-181
Synonyms: deoxypyrimidine nucleotide/nucleoside metabolism
Pathway class: Pyrimidine Nucleotide Salvage
Linked pathways: 2'-deoxyuridine -> nucleoside:H+ symporter NupG -> nucleoside:H+ symporter NupC; 2'-deoxycytidine -> nucleoside:H+ symporter NupG -> nucleoside:H+ symporter NupC; dTMP -> superpathway of pyrimidine deoxyribonucleotides de novo biosynthesis (E. coli); dUMP -> superpathway of pyrimidine deoxyribonucleotides de novo biosynthesis (E. coli)
Evidence in the reference record: experimental

Summary (from the reference record of this pathway):
E. coli can synthesize its required deoxyribonucleoside triphosphates (dCTP and dTTP) de novo (see superpathway of pyrimidine deoxyribonucleotides de novo biosynthesis (E. coli)). As shown here, it can also utilize deoxycytidine and deoxyuridine as a source of pyrimidine in dCTP and thymine as a source of pyrimidine in dTTP. Wild-type E. coli does not utilize thymine unless exogenous deoxyuridine (or deoxycytidine) is made available as a source of deoxyribose-1-phosphate, which drives the synthesis thymidine. This deoxyribonucleoside is subsequently converted to dTMP, which in turn flows through the de novo biosynthesis pathway to dTTP.
